Tetrahydrofolate interconversion in Salmonella heidelberg (strain SL476)

Class: One-carbon metabolism

Member: Bifunctional protein FolD, gene folD (SeHA_C0650), UniProt B4TA94, EC 1.5.1.5, 3.5.4.9
  (6R)-5,10-methylene-5,6,7,8-tetrahydrofolate + NADP(+) = (6R)-5,10-methenyltetrahydrofolate + NADPH [RHEA:22812]
  (6R)-5,10-methenyltetrahydrofolate + H2O = (6R)-10-formyltetrahydrofolate + H(+) [RHEA:23700]
  Evidence for the pathway: by sequence model
Member: Serine hydroxymethyltransferase, gene glyA (SeHA_C2817), UniProt B4TDC8, EC 2.1.2.1
  (6R)-5,10-methylene-5,6,7,8-tetrahydrofolate + glycine + H2O = (6S)-5,6,7,8-tetrahydrofolate + L-serine [RHEA:15481]
  Cofactors: pyridoxal 5'-phosphate
  Location: Cytoplasm
  Function: Catalyzes the reversible interconversion of serine and glycine with tetrahydrofolate (THF) serving as the one-carbon carrier. This reaction serves as the major source of one-carbon groups required for the biosynthesis of purines, thymidylate, methionine, and other important biomolecules. Also exhibits THF-independent aldolase activity toward beta-hydroxyamino acids, producing glycine and aldehydes, via a retro-aldol mechanism.
  Evidence for the pathway: by sequence model
